4-nitrophenyl phosphate(2-) (Homo sapiens): relations recorded in Recon X
Pathway Commons derived these pairs by rule from the database's reactions. Any PMIDs belong to those reactions, and may not test the pair.

4-nitrophenyl phosphate(2-) is produced from 4-nitrophenolate [PMID 388794, 1730777, 11797369].
4-nitrophenyl phosphate(2-) is used to produce 4-nitrophenolate [PMID 388794, 1730777, 11797369].